Hydroxypropionate-hydroxybutylate cycle
KEGG module M00375
Class: Pathway modules > Energy metabolism > Carbon fixation

Reaction steps
1. Acetyl-CoA => Malonyl-CoA. ATP + Acetyl-CoA + HCO3- <=> ADP + Orthophosphate + Malonyl-CoA (R00742, EC 6.4.1.2); catalysed by acetyl-CoA/propionyl-CoA carboxylase (K01964), acetyl-CoA/propionyl-CoA carboxylase (K15036), biotin carboxyl carrier protein (K15037).
2. Malonyl-CoA => 3-Oxopropanoate. 3-Oxopropanoate + CoA + NADP+ <=> Malonyl-CoA + NADPH + H+ (R00740, EC 1.2.1.75); catalysed by malonyl-CoA/succinyl-CoA reductase (NADPH) (K15017).
3. 3-Oxopropanoate => 3-Hydroxypropanoate. 3-Hydroxypropanoate + NADP+ <=> 3-Oxopropanoate + NADPH + H+ (R09289, EC 1.1.1.298, 1.1.1.-); catalysed by 3-hydroxypropionate dehydrogenase (NADP+) (K15039).
4. 3-Hydroxypropanoate => 3-Hydroxypropionyl-CoA. 3-Hydroxypropionyl-CoA + Diphosphate + AMP <=> 3-Hydroxypropanoate + CoA + ATP (R09286, EC 6.2.1.36); catalysed by 3-hydroxypropionyl-coenzyme A synthetase (K15018).
5. 3-Hydroxypropionyl-CoA => Propenoyl-CoA. 3-Hydroxypropionyl-CoA <=> Propenoyl-CoA + H2O (R03045, EC 4.2.1.116, 4.2.1.17, 4.2.1.-); catalysed by 3-hydroxypropionyl-coenzyme A dehydratase (K15019).
6. Propenoyl-CoA => Propanoyl-CoA. Propanoyl-CoA + NADP+ <=> Propenoyl-CoA + NADPH + H+ (R00919, EC 1.3.1.84, 1.3.1.-); catalysed by acryloyl-coenzyme A reductase (K15020).
7. Propanoyl-CoA => (S)-Methylmalonyl-CoA. ATP + Propanoyl-CoA + HCO3- <=> ADP + Orthophosphate + (S)-Methylmalonyl-CoA (R01859, EC 6.4.1.3); catalysed by acetyl-CoA/propionyl-CoA carboxylase (K01964), acetyl-CoA/propionyl-CoA carboxylase (K15036), biotin carboxyl carrier protein (K15037).
8. (S)-Methylmalonyl-CoA => (R)-Methylmalonyl-CoA. (R)-Methylmalonyl-CoA <=> (S)-Methylmalonyl-CoA (R02765, EC 5.1.99.1); catalysed by methylmalonyl-CoA/ethylmalonyl-CoA epimerase (MCEE, epi, K05606). Genes: human MCEE.
9. (R)-Methylmalonyl-CoA => Succinyl-CoA. (R)-Methylmalonyl-CoA <=> Succinyl-CoA (R00833, EC 5.4.99.2); catalysed by methylmalonyl-CoA mutase, N-terminal domain (mcmA1, K01848), methylmalonyl-CoA mutase, C-terminal domain (mcmA2, K01849).
10. Succinyl-CoA => Succinate semialdehyde. Succinyl-CoA + NADPH + H+ <=> Succinate semialdehyde + NADP+ + CoA (R09280, EC 1.2.1.76); catalysed by malonyl-CoA/succinyl-CoA reductase (NADPH) (K15017), succinyl-CoA reductase (K15038).
11. Succinate semialdehyde => 4-Hydroxybutanoic acid. 4-Hydroxybutanoic acid + NADP+ <=> Succinate semialdehyde + H+ + NADPH (R09281, EC 1.1.1.-); catalysed by succinate semialdehyde reductase (NADPH) (K14465).
12. 4-Hydroxybutanoic acid => 4-Hydroxybutyryl-CoA. 4-Hydroxybutanoic acid + ATP + CoA <=> 4-Hydroxybutyryl-CoA + AMP + Diphosphate (R09279, EC 6.2.1.40); catalysed by 4-hydroxybutyrate---CoA ligase (AMP-forming) (K14466), 4-hydroxybutyrate---CoA ligase (AMP-forming) (K18861), 4-hydroxybutyrate---CoA ligase (AMP-forming) (K25774).
13. 4-Hydroxybutyryl-CoA => Crotonoyl-CoA. 4-Hydroxybutyryl-CoA <=> Crotonoyl-CoA + H2O (R10782, EC 4.2.1.120); catalysed by 4-hydroxybutyryl-CoA dehydratase / vinylacetyl-CoA-Delta-isomerase (abfD, K14534).
14. Crotonoyl-CoA => (S)-3-Hydroxybutanoyl-CoA. (S)-3-Hydroxybutanoyl-CoA <=> Crotonoyl-CoA + H2O (R03026, EC 4.2.1.150, 4.2.1.17); catalysed by enoyl-CoA hydratase / 3-hydroxyacyl-CoA dehydrogenase (K15016).
15. (S)-3-Hydroxybutanoyl-CoA => Acetoacetyl-CoA. (S)-3-Hydroxybutanoyl-CoA + NAD+ <=> Acetoacetyl-CoA + NADH + H+ (R01975, EC 1.1.1.35); catalysed by enoyl-CoA hydratase / 3-hydroxyacyl-CoA dehydrogenase (K15016).
16. Acetoacetyl-CoA => Acetyl-CoA. 2 Acetyl-CoA <=> CoA + Acetoacetyl-CoA (R00238, EC 2.3.1.16, 2.3.1.9); catalysed by acetyl-CoA C-acetyltransferase (ACAT, atoB, K00626). Genes: human ACAT1, ACAT2; budding yeast ERG10; Arabidopsis AACT1, ACAT2; E. coli atoB, yqeF.

Required orthologs, block by block
1. complex of acetyl-CoA/propionyl-CoA carboxylase (K01964) + biotin carboxyl carrier protein (K15037) + acetyl-CoA/propionyl-CoA carboxylase (K15036)
2. malonyl-CoA/succinyl-CoA reductase (NADPH) (K15017)
3. 3-hydroxypropionate dehydrogenase (NADP+) (K15039)
4. 3-hydroxypropionyl-coenzyme A synthetase (K15018)
5. 3-hydroxypropionyl-coenzyme A dehydratase (K15019)
6. acryloyl-coenzyme A reductase (K15020)
7. methylmalonyl-CoA/ethylmalonyl-CoA epimerase (MCEE, epi, K05606)
8. complex of methylmalonyl-CoA mutase, N-terminal domain (mcmA1, K01848) + methylmalonyl-CoA mutase, C-terminal domain (mcmA2, K01849)
9. succinyl-CoA reductase (K15038) or malonyl-CoA/succinyl-CoA reductase (NADPH) (K15017)
10. succinate semialdehyde reductase (NADPH) (K14465)
11. 4-hydroxybutyrate---CoA ligase (AMP-forming) (K14466) or 4-hydroxybutyrate---CoA ligase (AMP-forming) (K18861) or 4-hydroxybutyrate---CoA ligase (AMP-forming) (K25774)
12. 4-hydroxybutyryl-CoA dehydratase / vinylacetyl-CoA-Delta-isomerase (abfD, K14534)
13. enoyl-CoA hydratase / 3-hydroxyacyl-CoA dehydrogenase (K15016)
14. acetyl-CoA C-acetyltransferase (ACAT, atoB, K00626)

Logical definition
(K01964+K15037+K15036) K15017 K15039 K15018 K15019 K15020 K05606 (K01848+K01849) (K15038,K15017) K14465 (K14466,K18861,K25774) K14534 K15016 K00626

Organisms with the complete set
* 44 genomes: Archaea 44
* Including Sulfurisphaera tokodaii, Sulfurisphaera ohwakuensis, Sulfurisphaera javensis, Saccharolobus solfataricus P2, Saccharolobus solfataricus 98/2, Saccharolobus solfataricus SULA

Pathways
* Carbon fixation pathways in prokaryotes (map00720)
* Metabolic pathways (map01100)
* Microbial metabolism in diverse environments (map01120)
* Carbon metabolism (map01200)

Reaction modules
* RM019  Acyl-CoA conversion via dicarboxylate semialdehyde

Comment
* Organism group: crenarchaeota

References
* Teufel R et al. 3-hydroxypropionyl-coenzyme A dehydratase and acryloyl-coenzyme A reductase, enzymes of the autotrophic 3-hydroxypropionate/4-hydroxybutyrate cycle in the Sulfolobales. J Bacteriol 191:4572-81 (2009) doi:10.1128/JB.00068-09
